THRA (thyroid hormone receptor alpha)
Homo sapiens, TRRUST v2

Content: regulatory links found by sentence-based text mining and checked by hand

Repressed targets (1):
- SERPINC1 (serpin family C member 1): PMID 8910619

Targets, direction not stated (1):
- CGA (glycoprotein hormones, alpha polypeptide): PMID 9709914
